ifetroban
Oryctolagus cuniculus, Comparative Toxicogenomics Database, MeSH C078904

Interactions in context:
- ifetroban inhibits the reaction [15-Hydroxy-11 alpha,9 alpha-(epoxymethano)prosta-5,13-dienoic Acid binds to and results in increased activity of TBXA2R protein] (PMID 10919850)
